# Transferred to 1.8.1.10
EC 1.6.4.6
Class: Oxidoreductases > Acting on NADH or NADPH > With a disulfide as acceptor (deleted sub-subclass)

Comment:
Transferred entry: CoA-glutathione reductase (NADPH). Now EC 1.8.1.10, CoA-glutathione reductase

History:
EC 1.6.4.6 created 1972, deleted 2002
